EC 2.1.1.6: catechol O-methyltransferase (BRENDA) (part 8 of 9)
Reaction: S-adenosyl-L-methionine + a catechol = S-adenosyl-L-homocysteine + a guaiacol

Source tissue (continued):
- placenta; Homo sapiens [Huh 1979, Bhaird 1991, Lundström 1992, Tilgmann 1991, Nic A'Bhaird 1990, Zhu 2000, Bonifacio 2007, Zhu 2009, Zhu 2010, Weinert 2012]
- prefrontal cortex; Mus musculus, Rattus norvegicus [Kaeenmaeki 2009, Meyers 2010]
- SK-MEL-1 cell; Homo sapiens [Magina 2012]
- SK-N-MC cell; Homo sapiens [Yasuda 2009]
- skeletal muscle; Rattus norvegicus [Axelrod 1958]
- small intestine; Rattus norvegicus [Axelrod 1958]
- spleen; Rattus norvegicus, Mus musculus [Axelrod 1958, Myoehaenen 2010]
- spleen (L-COMT is the predominant enzyme form); Rattus norvegicus [Overbye 2009]
- striatum; Rattus norvegicus, Mus musculus, Callithrix jacchus [Reenilae 2010, Kaeenmaeki 2009, Zeng 2010]
- submandibular salivary gland (L-COMT is the predominant enzyme form); Rattus norvegicus [Overbye 2009]
- T-47D cell; Homo sapiens [Doyle 2008]
- testis (L-COMT is the predominant enzyme form); Rattus norvegicus [Overbye 2009]
- thalamus; Homo sapiens [Sand 2008]
- thymus (L-COMT is the predominant enzyme form); Rattus norvegicus [Overbye 2009]
- ZR-75-1 cell; Homo sapiens [Doyle 2008]

Post-translational modification:
- S-COMT is a nonglycosylated protein; Homo sapiens [Bonifacio 2007]
- glycoprotein (sequence reveals one N-glycosylation and one O-glycosylation site and nine phosphorylation sites); Penaeus monodon [Rajesh 2012]
- phosphoprotein (sequence reveals one N-glycosylation and one O-glycosylation site and nine phosphorylation sites); Penaeus monodon [Rajesh 2012]

Variants:
- genetic variation in the catechol-O-methyltansferase enzyme is associated independently with morphine-related central side effects in cancer patients, such as drowsiness, confusion, and hallucinations. Single nucleotide polymorphisms in intron 1 are associated significantly with these central side effects, the most significant is at position 24873G; Homo sapiens [Ross 2008]
- the add mutation substantially diminishes COMT1 methyltransferase activity toward norepinephrine; Mus musculus [Du 2008]
- C69S (mutation makes variant 108V and 108M more sensitive to oxidation); Homo sapiens [Cotton 2004]
- C95S (mutation increases the activity measured in absence of dithiothreitol in both the 108V and the 108M variant); Homo sapiens [Cotton 2004]
- D162A (loss of S-adenosylmethionine binding); Schizosaccharomyces pombe [Wang 2019]
- E106A (loss of S-adenosylmethionine binding); Schizosaccharomyces pombe [Wang 2019]
- H163A (loss of S-adenosylmethionine binding); Schizosaccharomyces pombe [Wang 2019]
- I56A (dissociation constant of S-adenosylmethionine is similar to wild-type. Residue I56 forms a pair of H-bonds with oxygen in the methionine portion); Schizosaccharomyces pombe [Wang 2019]
- K144A (mutation of the proposed catalytic Lys residue, does not abolish COMT activity); Rattus norvegicus [Law 2016]
- K144A/V173Y (shift towards para-selectivity); Rattus norvegicus [Law 2016]
- L16P (missense mutation); Homo sapiens [Du 2008]
- M91I/Y95C (active site humanized enzyme); Rattus norvegicus [Ellermann 2012]
- S86A (loss of S-adenosylmethionine binding); Schizosaccharomyces pombe [Wang 2019]
- V107A (significant decrease in S-adenosylmethionine binding); Schizosaccharomyces pombe [Wang 2019]
- V108M (the mutation decreases the structural stability of catechol O-methyltransferase, the mutant loses enzymatic activity more rapidly than the wild type enzyme at physiological temperature, the midpoint of the thermal transition of V108M is 5-7°C lower than that of wild type enzyme, and the free energy of unfolding at 25°C is smaller by about 0.4 kcal/mol, the mutant also iss more prone to aggregation or partial unfolding to a form with an increased radius of hydration at 37°C. The mutation is associated with increased risk of breast cancer and several neuropsychiatric disorders,); Homo sapiens [Rutherford 2008b]
- V108M (the mutation is associated with an increased risk for breast cancer); Homo sapiens [Doyle 2008]
- V158M (the mutation affects directly COMT enzyme activity, the COMT polymorphism is unconnected to cold pain); Homo sapiens [Sand 2008]
- W164A (dissociation constant of S-adenosylmethionine is similar to wild-type. Residue W164 forms a T-shaped pi-pi interaction with the adenine ring); Schizosaccharomyces pombe [Wang 2019]
- W38D (mutation of hydrophobic pocket, approximately +93% regioisomeric excess, and around 50% conversion of substrate 3,4-dihydroxybenzaldehyde); Rattus norvegicus [Law 2016]
- W38K (mutant favors para- over meta-methylation of dihydroxy substrates); Rattus norvegicus [Law 2016]
- W38R (mutant favors para- over meta-methylation of dihydroxy substrates); Rattus norvegicus [Law 2016]
- Y200L (mutant favors meta- over para-methylation of dihydroxy substrates, and exhibits the greatest meta-selectivity whilst retaining relative activity similar to that of the wild-type); Rattus norvegicus [Law 2016]
- Y71X (the mutation is predicted to truncate the protein before the catalytic domain likely affecting methyltransferase activity); Homo sapiens [Du 2008]

Subunits:
- 1 * 24000, S-COMT, SDS-PAGE; Homo sapiens [Bai 2007]
- x * 23000, SDS-PAGE; Rattus norvegicus [Borchardt 1981]
- x * 25000, SDS-PAGE; Homo sapiens [Passarinha 2008]
- x * 29000, hepatoma cell line G2, SDS-PAGE; Homo sapiens [Bertocci 1991]
- x * 30000 (His-tagged protein), SDS-PAGE; Penaeus chinensis [Li 2010]
- x * 30000, MB-COMT, SDS-PAGE; Homo sapiens [Bai 2007]
- monomer; Homo sapiens [Tilgmann 1990]
- monomer (1 * 23000, SDS-PAGE); Homo sapiens, Sus scrofa [Bhaird 1991, Gulliver 1978, Nic A'Bhaird 1990]
- monomer (1 * 24889, ESI Q-pole mass spectrometry); Rattus norvegicus [Tsuji 2009b]
- monomer (1 * 24891, calculated from amino acid sequence); Rattus norvegicus [Tsuji 2009b]
- monomer (1 * 25000, SDS-PAGE); Rattus norvegicus [Tilgmann 1990]
- monomer (1 * 25700, liver, SDS-PAGE); Rattus norvegicus [Rhee 1988]
- monomer (1 * 36000, SDS-PAGE, gel filtration); Streptomyces griseus [Dhar 2000]

Molecular weight:
- 21000 Da (gel filtration); Rattus norvegicus [Tong 1977]
- 23000 Da (gel filtration); Homo sapiens, Sus scrofa, Rattus norvegicus [Bhaird 1991, Gulliver 1978, Borchardt 1978, Nic A'Bhaird 1990]
- 23000 Da (x * 23000, SDS-PAGE); Rattus norvegicus [Borchardt 1981]
- 24000 Da (1 * 24000, S-COMT, SDS-PAGE); Homo sapiens [Bai 2007]
- 24000 Da (COMT I, gel filtration, sedimentation data); Rattus norvegicus [Huh 1979]
- 24000 Da (S-COMT, SDS-PAGE); Rattus norvegicus [Karhunen 1994]
- 24000 Da (isoform S-COMT, SDS-PAGE); Rattus norvegicus [Overbye 2009]
- 24000 Da (short catechol-O-methyltransferase transcript of S-COMT in the liver, SDS-PAGE); Mus musculus [Kaeenmaeki 2009]
- 24300 Da (S-COMT); Homo sapiens [Bonifacio 2007]
- 24889 Da (1 * 24889, ESI Q-pole mass spectrometry); Rattus norvegicus [Tsuji 2009b]
- 24890 Da (ESI Q-pole mass spectrometry); Rattus norvegicus [Tsuji 2009b]
- 24890 Da (calculated from amino acid sequence); Rattus norvegicus [Tsuji 2009b]
- 24891 Da (1 * 24891, calculated from amino acid sequence); Rattus norvegicus [Tsuji 2009b]
- 25000 Da (gel filtration); Rattus norvegicus [Tilgmann 1990]
- 25000 Da (isoform S-COMT, SDS-PAGE); Homo sapiens [Salih 2008]
- 25000 Da (x * 25000, SDS-PAGE); Homo sapiens [Passarinha 2008]
- 25000-26000 Da (gel filtration, SDS-PAGE); Homo sapiens [Tilgmann 1991]
- 25700 Da (1 * 25700, liver, SDS-PAGE); Rattus norvegicus [Rhee 1988]
- 27500 Da; Homo sapiens [Jeffrey 1985]
- 28000 Da (MB-COMT, SDS-PAGE); Rattus norvegicus [Karhunen 1994]
- 28000 Da (isoform L-COMT, SDS-PAGE); Rattus norvegicus [Overbye 2009]
- 28000 Da (long catechol-O-methyltransferase transcript of MB-COMT in the liver, SDS-PAGE); Mus musculus [Kaeenmaeki 2009]
- 29000 Da (x * 29000, hepatoma cell line G2, SDS-PAGE); Homo sapiens [Bertocci 1991]
- 30000 Da (MB-COMT); Homo sapiens [Bonifacio 2007]
- 30000 Da (x * 30000 (His-tagged protein), SDS-PAGE); Penaeus chinensis [Li 2010]
- 30000 Da (x * 30000, MB-COMT, SDS-PAGE); Homo sapiens [Bai 2007]
- 32000 Da (gel filtration); Candida tropicalis [Veser 1979]
- 32000 Da (isoform MB-COMT, SDS-PAGE); Homo sapiens [Salih 2008]
- 36000 Da (gel filtration); Streptomyces griseus [Dhar 2000]
- 47500 Da (COMT II, gel filtration, sedimentation data); Rattus norvegicus [Huh 1979]

pH optimum:
- wild-type is independent of pH; Rattus norvegicus [Law 2016]
- 6.8-8.4 (leads to maximal formation of 2-methoxyestradiol-17beta); Homo sapiens [Ball 1972]
- 7 (membrane-bound enzyme); Rattus norvegicus [Masuda 2003]
- 7-8 (methylation of 2-hydroxyestradiol or 4-hydroxyestradiol by MB-COMT); Homo sapiens [Bai 2007]
- 7-8 (methylation of 2-hydroxyestradiol or 4-hydroxyestradiol by S-COMT); Homo sapiens [Bai 2007]
- 7.1-7.4; Sus scrofa [Gulliver 1978]
- 7.3-8.2; Rattus norvegicus [Borchardt 1981]
- 7.4 (membrane-bound activity); Rattus norvegicus [Tsunoda 2004]
- 7.5; Streptomyces griseus [Dhar 2000]
- 7.5-8.2; Rattus norvegicus [Axelrod 1958]
- 7.6-7.8; Candida tropicalis [Veser 1979]
- 7.8; Rattus norvegicus [Rhee 1988]
- 7.8 (soluble activity); Rattus norvegicus [Tsunoda 2004]
- 7.8 (soluble enzyme); Rattus norvegicus [Masuda 2003]
- 8; Homo sapiens [Jeffrey 1984]
- 8-8.5; Rattus norvegicus [Tong 1977]
- 9.2 (leads to maximal formation of 2- and 3-monomethyl ether); Homo sapiens [Ball 1972]

pH range:
- 6.8-8 (about 50% of maximum activity at pH 6.8 and pH 8); Sus scrofa [Gulliver 1978]

Temperature optimum:
- 35 °C; Streptomyces griseus [Dhar 2000]
- 37 °C (assay at); Homo sapiens [Yan 2002]
- 42 °C (2-hydroxyestradiol-17beta); Homo sapiens [Ball 1972]
- 50 °C; Rattus norvegicus [Rhee 1988]

Thermal stability:
- variants 108M and 108V differ in their thermal stability with COMT losing catalytic activity more rapidly; Homo sapiens [Cotton 2004]
- 37 °C (2 h, inactivation); Rattus norvegicus [Axelrod 1958]
- 37 °C (MB-COMT protein is quite stable at 37°C); Homo sapiens [Bai 2007]
- 37 °C (S-COMT protein is quite stable at 37°C); Homo sapiens [Bai 2007]
- 50-60 °C (wild type soluble COMT loses most of the native helical structure in a sharp melting transition between 50 and 60°C); Homo sapiens [Rutherford 2008b]

Stability:
- complete loss of activity on freezing solid; Sus scrofa [Gulliver 1978]
- S-adenosyl-L-methionine significantly stabilizes the secondary structures of the wild type enzyme; Homo sapiens [Rutherford 2008b]

Storage:
- -10°C, 3 months, stable; Rattus norvegicus [Axelrod 1958]
- -20°C, 100 mM potassium phosphate, pH 8.0, 1 mM EDTA, 1 mM 2-mercaptoethanol, 5 mM dithiothreitol, 40% v/v glycerol, 1 mg/ml bovine serum albumin, stable for 4 months; Homo sapiens [Bhaird 1991]
- -20°C, or -60°C, 50 mM Tris-HCl, pH 7.5, 20 mM 2-mercaptoethanol, 20% v/v glycerol, 60-80% of activity retained after 6 months; Rattus norvegicus [Huh 1979]
- -4°C, stable for several weeks; Rattus norvegicus [Borchardt 1981]
- -5°C, 20% v/v glycerol, stable for 6 months; Sus scrofa [Gulliver 1978]

Crystal structure:
- apo and holo forms of rat catechol-O-methyltransferase, hanging drop vapor diffusion method, the apo crystals are grown from 0.2 M (NH4)2SO4, 30% (w/v) PEG8000, the holo form of crystals are grown from 0.2 M (NH4)2SO4, 26% (w/v) PEG8000, 0.2% (v/v) sucrose; Rattus norvegicus [Tsuji 2009b]
- bidentate and monodentate binding modes of substrate catecholamine are close in energy but separated by a 7 kcal/mol free energy barrier. The driving force for monodentate catecholate orientations in classical molecular dynamics simulations is derived from stronger electrostatic stabilization afforded by alternate Mg2+ coordination with strongly charged active site carboxylates. Mixed semi-empirical-classical substrate C-O distances (2.7 A) for the bidentate case are in agreement with COMT X-ray crystal structures, as long as charge transfer between the substrates, Mg2+, and surrounding ligands is permitted. Free energy barriers for methyl transfer from bidentate and monodentate catecholate configurations are comparable at around 21-22 kcal/mol; Homo sapiens [Patra 2016]
- crystal structure; Homo sapiens [Vidgren 1994]
- in complex with 4-phenyl-7,8-dihydroxycoumarin, hanging drop vapor diffusion method, using 0.2 M (NH4)2SO4, 0.1 M Tris pH 7.5, 30% (w/v) PEG8000; Rattus norvegicus [Tsuji 2009a]
- mutant Y200L, with bound S-adenosyl-L-methionine and 3,5-dinitrocatechol, to 1.6 A resolution; Rattus norvegicus [Law 2016]
- quantum mechanical/molecular mechanical dynamics analysis of the effect of metal substitution on the rate determining step in the catalytic cycle of COMT, the methyl transfer. In full accord with experimental data, Mg(II) bound to COMT is the most potent of the studied cations and it is closely followed by Fe(II), whereas Fe(III) is unable to promote catalysis. Ca(II) induces a repacking of the protein binding site, leading to a significant increase in the activation barrier and higher energy of reaction. The effect of metal substitution is different for different metals: for Fe(III) it is the electronic effect, for Ca(II) it is the effect of suboptimal protein structure; Homo sapiens [Sparta 2012]
- quantum mechanics/molecular mechanics computational analysis of catechol O-methylation in aqueous solution and in the active site. A large fraction of the environmental motions needed to attain the transition state happens during the first stages of the reaction. The incorporation of the solvent coordinate in the definition of the transition state improves the transmission coefficient and the committor histogram in solution, while the changes are much less significant in the enzyme. The equilibrium solvation approach seems then to work better in the enzyme than in aqueous solution because the enzyme provides a preorganized environment where the reaction takes place; Rattus norvegicus [Garcia-Meseguer 2015]
- sitting drop vapour diffusion method; Rattus norvegicus [Ellermann 2012]
- sitting-drop vapor-diffusion method, crystal structures of the 108V and 108M variants of the soluble form of human COMT bound with S-adenosylmethionine and a substrate analog, 3,5-dinitrocatechol; Homo sapiens [Rutherford 2008a]
- soluble enzyme form, in complex with inhibitor shows chelation of the active site magnesium; Homo sapiens [Buchler 2018]
- struktures of soluble isoforms in complex with inhibitors, S-adenosyl-L-methionine and Mg2+; Homo sapiens [Harrison 2015]

Cloning:
- expressed in Escherichia coli; Homo sapiens [Rutherford 2008b]
- expressed in Escherichia coli BL21 Codon Plus (DE3) cells; Rattus norvegicus [Tsuji 2009a, Tsuji 2009b]
- expressed in HEK-293 cells; Mus musculus [Du 2008]
- expression in Escherichia coli; Homo sapiens, Solanum lycopersicum [Taskinen 2003, Passarinha 2008, Silva 2012, Mageroy 2012]
- expression in Pichia pastoris; Homo sapiens [Pedro 2015]
- expression of membrane-bound and soluble form, in HEK-293 cell; Homo sapiens [Buchler 2018]
- expression of the human soluble and membrane-bound COMTs (S-COMT and MBCOMT, respectively) in Escherichia coli. The two recombinant human COMTs are functionally active, with catalytic and kinetic properties nearly identical to that of crude or purified enzymes prepared from human tissues or cells; Homo sapiens [Bai 2007]
- gene expressed in Escherichia coli; Rattus norvegicus [Lundström 1992]
- generation of transgenic mice overexpressing a human COMT-Val polymorphism; Homo sapiens [Papaleo 2008]
- His-tagged protein expressed in Escherichia coli BL21(DE3); Penaeus chinensis [Li 2010]
- S-COMT; Rattus norvegicus [Bonifacio 2001]
- S-COMT and MB-COMT are encoded by a single gene with two different sites of transcription initiation, overview on genetic polymorphism; Rattus norvegicus, Homo sapiens [Weinshilboum 1999]
- soluble part from M44 to S264 expressed in Escherichia coli W3110[pREP4]; Rattus norvegicus [Ellermann 2011]

Purification:
- affinity chromatography; Rattus norvegicus [Borchardt 1975]
- commercial preparation; Sus scrofa domesticus [Yalcin 2010]
- GST 4B Sepharose resin column chromatography, Super Q-5PW column chromatography, and Superdex 75 gel filtration; Rattus norvegicus [Tsuji 2009a]
- GST Sepharose resin column chromatography, GSTrap column chromatography, Super Q-5PW column chromatography, and Superdex 75 gel filtration; Rattus norvegicus [Tsuji 2009b]
- immobilized metal ion affinity chromatography; Penaeus chinensis [Li 2010]
- microsomal; Rattus norvegicus [Tong 1977]
- overview on purification of native and recombinant protein; Homo sapiens, Rattus norvegicus [Tilgmann 1996]
- partial; Candida tropicalis [Veser 1979]
- purification of recombinant human soluble COMT using hydrophobic interaction chromatography, as the main isolation method, from an Escherichia coli culture broth; Homo sapiens [Passarinha 2008]
- recombinant enzyme; Rattus norvegicus [Lundström 1992]
- recombinant membrane-bound isoform, by arginine-affinity chromatography. Optimized conditions for isolation and purification consist in loading of 4 mg of total protein onto the column previously equilibrated at 20 °C and recovery of enzyme in a purified fraction using 500 mM NaCl, 10 mM DTT and 0.5% (v/v) Triton X-100 in 10 mM Tris buffer (pH 7) with a total bioactivity recovery of 24% and 4.95fold purification; Homo sapiens [Pedro 2015]
- soluble and microsomal enzyme; Rattus norvegicus [Borchardt 1978]
- soluble form; Sus scrofa [Bertocci 1991]
- TALON metal affinity resin column chromatography, Superdex 75 gel filtration; Homo sapiens [Rutherford 2008b]

References:
[Axelrod 1958] Axelrod, J.; Tomchick, R. Enzymatic O-methylation of epinephrine and other catechols (1958), J. Biol. Chem., 233, 702-705.
[Huh 1979] Huh, M.M.O.; Friedhoff, A.J. Multiple molecular forms of catechol-O-methyltransferase. Evidence for two distinct forms, and their purification and physical characterization (1979), J. Biol. Chem., 254, 299-308.
[Borchardt 1981] Borchardt, R.T. Catechol O-methyltransferase (1981), Methods Enzymol., 77, 267-272.
[Bhaird 1991] Bhaird, N.N.; Tipton, K.F. Catechol-O-methyltransferase from human placenta: purification and some properties (1991), Biochem. Soc. Trans., 19, 20S.
[Lundström 1992] Lundström, K.; Tilgmann, C.; Peränen, J.; Kalkkinen, N.; Ulmanen, I. Expression of enzymatically active rat liver and human placental catechol-O-methyltransferase in Escherichia coli; purification and partial characterization of the enzyme (1992), Biochim. Biophys. Acta, 1129, 149-154.
[Bertocci 1991] Bertocci, B.; Garotta, G.; Da Prada, M.; Lahm, H.W.; Zurcher, G.; Virgallita, G.; Miggiano, V. Immunoaffinity purification and partial amino acid sequence analysis of catechol-O-methyltransferase from pig liver (1991), Biochim. Biophys. Acta, 1080, 103-109.
[Gulliver 1978] Gulliver, P.A.; Tipton, K.F. The purification and properties of pig-liver catechol-O-methyl transferase (1978), Eur. J. Biochem., 88, 439-444.
[Borchardt 1978] Borchardt, R.T.; Cheng, C.F. Purification and characterization of rat heart and brain catechol methyltransferase (1978), Biochim. Biophys. Acta, 522, 49-62.
[Tong 1977] Tong, J.H.; D'Iorio, A. Solubilization and partial purification of particulate catechol-O-methyltransferase from rat liver (1977), Can. J. Biochem., 55, 1108-1113.
[Borchardt 1975] Borchardt, R.T.; Cheng, C.F.; Thakker, D.R. Purification of catechol-O-methyltransferase by affinity chromatography (1975), Biochem. Biophys. Res. Commun., 63, 69-77.
[Tilgmann 1991] Tilgmann, C.; Kalkkinen, N. Purification and partial sequence analysis of the soluble catechol-O-methyltransferase from human placenta: comparison to the rat liver enzyme (1991), Biochem. Biophys. Res. Commun., 174, 995-1002.
[Ball 1972] Ball, P.; Knuppen, R.; Haupt, M.; Breuer, H. Kinetic properties of a soluble catechol O-methyltransferase of human liver (1972), Eur. J. Biochem., 26, 560-569.
[Veser 1979] Veser, J.; Geywitz, P.; Thomas, H. Purification and properties of a catechol methyltransferase of the yeast Candida tropicalis (1979), Z. Naturforsch. C, 34, 709-714.
[Tilgmann 1990] Tilgmann, C.; Kalkkinen, N. Purification and partial characterization of rat liver soluble catechol-O-methyltransferase (1990), FEBS Lett., 264, 95-99.
[Nic A'Bhaird 1990] Nic A'Bhaird, N.; Tipton, K.F. Behavior and properties of catechol-O-methyltransferase from human placenta (1990), J. Neural Transm., 32, 359-368.
[Rhee 1988] Rhee, J.; Myung Un, C. Rat liver catechol-O-methyltransferase: Purification and general properties (1988), Hanguk Saenghwahakhoe Chi, 21, 60-67.
[Jeffrey 1985] Jeffrey, D.R.; Roth, J.A. Purification and kinetic mechanism of human brain soluble catechol-O-methyltransferase (1985), J. Neurochem., 44, 881-885.
[Jeffrey 1984] Jeffrey, D.R.; Roth, J.A. Characterization of membrane-bound and soluble catechol-O-methyltransferase from human frontal cortex (1984), J. Neurochem., 42, 826-832.
[Vidgren 1994] Vidgren, J.; Svensson, L.A.; Liljas, A. Crystal structure of catechol O-methyltransferase (1994), Nature, 368, 354-358.
[Karhunen 1994] Karhunen, T.; Tilgmann, C.; Ulmanen, I.; Julkunen, I.; Panula, P. Distribution of catechol-O-methyltransferase enzyme in rat tissues (1994), J. Histochem. Cytochem., 42, 1079-1090.
[Weinshilboum 1999] Weinshilboum, R.M.; Otterness, D.M.; Szumlanski, C.L. Methylation pharmacogenetics: catechol O-methyltransferase, thiopurine methyltransferase, and histamine N-methyltransferase (1999), Annu. Rev. Pharmacol. Toxicol., 39, 19-52.
[Yan 2002] Yan, M.; Webster, L.T., Jr.; Blumer, J.L. Kinetic interactions of dopamine and dobutamine with human catechol-O-methyltransferase and monoamine oxidase in vitro (2002), J. Pharmacol. Exp. Ther., 301, 315-321.
[Bonifacio 2001] Bonifacio, M.J.; Vieira-Coelho, M.A.; Soares-da-Silva, P. Expression and characterization of rat soluble catechol-O-methyltransferase fusion protein (2001), Protein Expr. Purif., 23, 106-112.
[Zhu 2000] Zhu, B.T.; Patel, U.K.; Cai, M.X.; Conney, A.H. O-Methylation of tea polyphenols catalyzed by human placental cytosolic catechol-O-methyltransferase (2000), Drug Metab. Dispos., 28, 1024-1030.
[Tilgmann 1996] Tilgmann, C.; Ulmanen, I. Purification methods of mammalian catechol-O-methyltransferases (1996), J. Chromatogr. B, 684, 147-161.
[Dhar 2000] Dhar, K.; Rosazza, J.P.N. Purification and characterization of Streptomyces griseus catechol O-methyltransferase (2000), Appl. Environ. Microbiol., 66, 4877-4882.
[Masuda 2003] Masuda, M.; Tsunoda, M.; Imai, K. High-performance liquid chromatography-fluorescent assay of catechol-O-methyltransferase activity in rat brain (2003), Anal. Bioanal. Chem., 376, 1069-1073.
[Tsunoda 2004] Tsunoda, M.; Imai, K. An assay for determination of rat adrenal catechol-O-methyltransferase activity: comparison of spontaneously hypertensive rats and Wistar-Kyoto rats (2004), Anal. Bioanal. Chem., 380, 887-890.
[Taskinen 2003] Taskinen, J.; Ethell, B.T.; Pihlavisto, P.; Hood, A.M.; Burchell, B.; Coughtrie, M.W.H. Conjugation of catechols by recombinant human sulfotransferases, UDP-glucuronosyltransferases, and soluble catechol O-methyltransferase: structure-conjugation relationships and predictive models (2003), Drug Metab. Dispos., 31, 1187-1197.
[Cotton 2004] Cotton, N.J.; Stoddard, B.; Parson, W.W. Oxidative inhibition of human soluble catechol-O-methyltransferase (2004), J. Biol. Chem., 279, 23710-23718.
[Bai 2007] Bai, H.W.; Shim, J.Y.; Yu, J.; Zhu, B.T. Biochemical and molecular modeling studies of the O-methylation of various endogenous and exogenous catechol substrates catalyzed by recombinant human soluble and membrane-bound catechol-O-methyltransferases (2007), Chem. Res. Toxicol., 20, 1409-1425.
[Bonifacio 2007] Bonifacio, M.J.; Palma, P.N.; Almeida, L.; Soares-da-Silva, P. Catechol-O-methyltransferase and its inhibitors in Parkinsons disease (2007), CNS Drug Rev., 13, 352-379.
[Passarinha 2008] Passarinha, L.A.; Bonifacio, M.J.; Soares-da-Silva, P.; Queiroz, J.A. A new approach on the purification of recombinant human soluble catechol-O-methyltransferase from an Escherichia coli extract using hydrophobic interaction chromatography (2008), J. Chromatogr. A, 1177, 287-296.
[Rutherford 2008a] Rutherford, K.; Le Trong, I.; Stenkamp, R.E.; Parson, W.W. Crystal structures of human 108V and 108M catechol O-methyltransferase (2008), J. Mol. Biol., 380, 120-130.
[Papaleo 2008] Papaleo, F.; Crawley, J.N.; Song, J.; Lipska, B.K.; Pickel, J.; Weinberger, D.R.; Chen, J. Genetic dissection of the role of catechol-O-methyltransferase in cognition and stress reactivity in mice (2008), J. Neurosci., 28, 8709-8723.
[Tsuji 2009a] Tsuji, E.; Okazaki, K.; Takeda, K. Crystal structures of rat catechol-O-methyltransferase complexed with coumarine-based inhibitor (2009), Biochem. Biophys. Res. Commun., 378, 494-497.
[Overbye 2009] Overbye, A.; Seglen, P.O. Phosphorylated and non-phosphorylated forms of catechol O-methyltransferase in rat liver, brain and other tissues (2009), Biochem. J., 417, 535-545.
[Doyle 2008] Doyle, A.; Yager, J. Catechol-O-methyltransferase: Effects of the val108met polymorphism on protein turnover in human cells (2008), Biochim. Biophys. Acta, 1780, 27-33.
[Rutherford 2008b] Rutherford, K.; Alphandery, E.; McMillan, A.; Daggett, V.; Parson, W.W. The V108M mutation decreases the structural stability of catechol O-methyltransferase (2008), Biochim. Biophys. Acta, 1784, 1098-1105.
[Reenilae 2010] Reenilae, I.; Rauhala, P. Simultaneous analysis of catechol-O-methyl transferase activity, S-adenosylhomocysteine and adenosine (2010), Biomed. Chromatogr., 24, 294-300.
[Kaeenmaeki 2009] Kaeenmaeki, M.; Tammimaeki, A.; Garcia-Horsman, J.A.; Myoehaenen, T.; Schendzielorz, N.; Karayiorgou, M.; Gogos, J.A.; Maennistoe, P.T. Importance of membrane-bound catechol-O-methyltransferase in L-DOPA metabolism: a pharmacokinetic study in two types of Comt gene modified mice (2009), Br. J. Pharmacol., 158, 1884-1894.
[Ross 2008] Ross, J.R.; Riley, J.; Taegetmeyer, A.B.; Sato, H.; Gretton, S.; du Bois, R.M.; Welsh, K.I. Genetic variation and response to morphine in cancer patients: catechol-O-methyltransferase and multidrug resistance-1 gene polymorphisms are associated with central side effects (2008), Cancer, 112, 1390-1403.
[Salih 2008] Salih, S.; Salama, S.; Fadl, A.; Nagamani, M.; Al-Hendy, A. Expression and cyclic variations of catechol-O-methyl transferase in human endometrial stroma (2008), Fertil. Steril., 90, 789-797.
[Zeng 2010] Zeng, B.Y.; Balfour, R.H.; Jackson, M.J.; Rose, S.; Jenner, P. Expression of catechol-O-methyltransferase in the brain and periphery of normal and MPTP-treated common marmosets (2010), J. Neural Transm., 117, 45-51.
[Zhu 2009] Zhu, B.T.; Wang, P.; Nagai, M.; Wen, Y.; Bai, H.W. Inhibition of human catechol-O-methyltransferase (COMT)-mediated O-methylation of catechol estrogens by major polyphenolic components present in coffee (2009), J. Steroid Biochem. Mol. Biol., 113, 65-74.
[Tsuji 2009b] Tsuji, E.; Okazaki, K.; Isaji, M.; Takeda, K. Crystal structures of the apo and holo form of rat catechol-O-methyltransferase (2009), J. Struct. Biol., 165, 133-139.
[Yasuda 2009] Yasuda, S.; Yasuda, T.; Hui, Y.; Liu, M.Y.; Suiko, M.; Sakakibara, Y.; Liu, M.C. Concerted action of the cytosolic sulfotransferase, SULT1A3, and catechol-O-methyltransferase in the metabolism of dopamine in SK-N-MC human neuroblastoma cells (2009), Neurosci. Res., 64, 273-279.
[Meyers 2010] Meyers, B.; DAgostino, A.; Walker, J.; Kritzer, M. Gonadectomy and hormone replacement exert region- and enzyme isoform-specific effects on monoamine oxidase and catechol-O-methyltransferase activity in prefrontal cortex and neostriatum of adult male rats (2010), Neuroscience, 165, 850-862.
[Sand 2008] Sand, P.; Korte, G.; Domani, M.; Konstandin, N.; Karl, A.; Wagner, K.; Dinnbier, M. Alternatively spliced human catechol-O-methyltransferase (COMT) rationalizes lack of Val158Met effects on pain tolerance (2008), Pain, 136, 445-446.
[Du 2008] Du, X.; Schwander, M.; Moresco, E.M.; Viviani, P.; Haller, C.; Hildebrand, M.S.; Pak, K.; Tarantino, L.; Roberts, A.; Richardson, H.; Koob, G.; Najmabadi, H.; Ryan, A.F.; Smith, R.J.; Mueller, U.; Beutler, B. A catechol-O-methyltransferase that is essential for auditory function in mice and humans (2008), Proc. Natl. Acad. Sci. USA, 105, 14609-14614.
[Ellermann 2012] Ellermann, M.; Lerner, C.; Burgy, G.; Ehler, A.; Bissantz, C.; Jakob-Roetne, R.; Paulini, R.; Allemann, O.; Tissot, H.; Gruenstein, D.; Stihle, M.; Diederich, F.; Rudolph, M.G. Catechol-O-methyltransferase in complex with substituted 3-deoxyribose bisubstrate inhibitors (2012), Acta Crystallogr. Sect. D, 68, 253-260.
[Li 2010] Li, D.; Du, X.; Zhao, X.; Wang, J. Expression, purification and activity assay of the recombinant protein of Catechol-O-Methyltransferase from chinese white shrimp (Fenneropenaeus chinensis) (2010), Am. J. Biochem. Biotechnol., 6, 148-154.
[Ellermann 2011] Ellermann, M.; Paulini, R.; Jakob-Roetne, R.; Lerner, C.; Borroni, E.; Roth, D.; Ehler, A.; Schweizer, W.B.; Schlatter, D.; Rudolph, M.G.; Diederich, F. Molecular recognition at the active site of catechol-O-methyltransferase (COMT): adenine replacements in bisubstrate inhibitors (2011), Chemistry, 17, 6369-6381.
[Zhu 2010] Zhu, B.T.; Wu, K.Y.; Wang, P.; Cai, M.X.; Conney, A.H. O-methylation of catechol estrogens by human placental catechol-o-methyltransferase: interindividual differences in sensitivity to heat inactivation and to inhibition by dietary polyphenols (2010), Drug Metab. Dispos., 38, 1892-1899.
[Yalcin 2010] Yalcin, D.; Bayraktar, O. Inhibition of catechol-O-methyltransferase (COMT) by some plant-derived alkaloids and phenolics (2010), J. Mol. Catal. B, 64, 162-166.
[Myoehaenen 2010] Myoehaenen, T.T.; Schendzielorz, N.; Maennistoe, P.T. Distribution of catechol-O-methyltransferase (COMT) proteins and enzymatic activities in wild-type and soluble COMT deficient mice (2010), J. Neurochem., 113, 1632-1643.
[Pedro 2015] Pedro, A.; Pereira, P.; Bonifacio, M.; Queiroz, J.; Passarinha, L. Purification of membrane-bound catechol-O-methyltransferase by arginine-affinity chromatography (2015), Chromatographia, 78, 1339-1348.
[Weinert 2012] Weinert, C.; Wiese, S.; Rawel, H.; Esatbeyoglu, T.; Winterhalter, P.; Homann, T.; Kulling, S. Methylation of catechins and procyanidins by rat and human catechol-o-methyltransferase: Metabolite profiling and molecular modeling studies (2012), Drug Metab. Dispos., 40, 353-359.
[Rajesh 2012] Rajesh, S.; Kiruthika, J.; Ponniah, A.G.; Shekhar, M.S. Identification, cloning and expression analysis of catechol-O-methyltransferase (COMT) gene from shrimp, Penaeus monodon and its relevance to salinity stress (2012), Fish Shellfish Immunol., 32, 693-699.
[Silva 2012] Silva, R.; Ferreira, S.; Bonifacio, M.J.; Dias, J.M.; Queiroz, J.A.; Passarinha, L.A. Optimization of fermentation conditions for the production of human soluble catechol-O-methyltransferase by Escherichia coli using artificial neural network (2012), J. Biotechnol., 160, 161-168.
[Garcia-Meseguer 2015] Garcia-Meseguer, R.; Zinovjev, K.; Roca, M.; Ruiz-Pernia, J.J.; Tunon, I. Linking electrostatic effects and protein motions in enzymatic catalysis. A theoretical analysis of catechol O-methyltransferase (2015), J. Phys. Chem. B, 119, 873-882.
[Magina 2012] Magina, S.; Vieira-Coelho, M.A.; Serrao, M.P.; Kosmus, C.; Moura, E.; Moura, D. Ultraviolet B radiation differentially modifies catechol-O-methyltransferase activity in keratinocytes and melanoma cells (2012), Photodermatol. Photoimmunol. Photomed., 28, 137-141.
[Mageroy 2012] Mageroy, M.; Tieman, D.; Floystad, A.; Taylor, M.; Klee, H. A Solanum lycopersicum catechol-O-methyltransferase involved in synthesis of the flavor molecule guaiacol (2012), Plant J., 69, 1043-1051.
[Sparta 2012] Sparta, M.; Alexandrova, A.N. How metal substitution affects the enzymatic activity of catechol-O-methyltransferase (2012), PLoS ONE, 7, e47172.
[Harrison 2015] Harrison, S.T.; Poslusney, M.S.; Mulhearn, J.J.; Zhao, Z.; Kett, N.R.; Schubert, J.W.; Melamed, J.Y.; Allison, T.J.; Patel, S.B.; Sanders, J.M.; Sharma, S.; Smith, R.F.; Hall, D.L.; Robinson, R.G.; Sachs, N.A.; Hutson, P.H.; Wolkenberg, S.E.; Barrow, J.C. Synthesis and evaluation of heterocyclic catechol mimics as inhibitors of catechol-O-methyltransferase (COMT) (2015), ACS Med. Chem. Lett., 6, 318-323 .
[Law 2016] Law, B.J.; Bennett, M.R.; Thompson, M.L.; Levy, C.; Shepherd, S.A.; Leys, D.; Micklefield, J. Effects of active-site modification and quaternary structure on the regioselectivity of catechol-O-methyltransferase (2016), Angew. Chem. Int. Ed. Engl., 55, 2683-2687 .
[Wang 2019] Wang, Q.; Teng, M.; Li, X. Functional and structural characterization of a novel catechol-O-methyltransferase from Schizosaccharomyces pombe (2019), IUBMB Life, 71, 330-339 .
[Buchler 2018] Buchler, I.; Akuma, D.; Au, V.; Carr, G.; de Leon, P.; DePasquale, M.; Ernst, G.; Huang, Y.; Kimos, M.; Kolobova, A.; Poslusney, M.; Wei, H.; Swinnen, D.; Montel, F.; Moureau, F.; Jigorel, E.; Schulze, M.E.D.; Wood, M.; Barrow, J.C. Optimization of 8-hydroxyquinolines as inhibitors of catechol O-methyltransferase (2018), J. Med. Chem., 61, 9647-9665 .
[Patra 2016] Patra, N.; Ioannidis, E.I.; Kulik, H.J. Computational investigation of the interplay of substrate positioning and reactivity in catechol O-methyltransferase (2016), PLoS ONE, 11, e0161868 .